Reaction: PMF (MNXM01) [side 1] + Tyrosyl-Aspartyl-Arginine (MNXM744961) [side 1] = PMF (MNXM01) [side 2] + Tyrosyl-Aspartyl-Arginine (MNXM744961) [side 2]
Mass and charge balanced. Transport between compartments.
Compounds:
- PMF (MNXM01; mnx:PMF), H, charge 1, SMILES [H+]
- Tyrosyl-Aspartyl-Arginine (MNXM744961; biggM:tyrasparg), C19H28N6O7, charge 0, SMILES NC(=[NH2+])NCCC[C@@H](NC(=O)[C@H](CC(=O)[O-])NC(=O)[C@H](N)CC1=CC=C(O)C=C1)C(=O)O

The same reaction in each source database:
- BiGG: H+ [cytosol] + Tyrosyl-Aspartyl-Arginine [cytosol] = H+ [extracellular] + Tyrosyl-Aspartyl-Arginine [extracellular]

Names: Transport of TyrAspArg, Extracellular

Source identifiers: BiGG TYRASPARGt
MetaNetX MNXR163136
